A KEGG ortholog group

[Functional classification]
  KEGG Orthology (KO) > Brite Hierarchies > Protein families: metabolism > Peptidases and inhibitors
  KEGG Orthology (KO) > Brite Hierarchies > Protein families: genetic information processing > Chaperones and folding catalysts
  Peptidases and inhibitors > Serine peptidases > Family S1: chymotrypsin family
  Chaperones and folding catalysts > Other chaperones and cochaperones > DegP / HtrA

The ortholog described above: HtrA serine peptidase 4
KEGG ortholog K08786
Symbol: HTRA4
EC: 3.4.21.-

[Genes in model organisms]
  Homo sapiens (human): HTRA4
  Mus musculus (house mouse): Htra4
  Rattus norvegicus (rat): Htra4

[References]
  Zurawa-Janicka D et al. HtrA proteins as targets in therapy of cancer and other diseases. Expert Opin Ther Targets 14:665-79 (2010) PMID:20469960
